Naphthocyclinone biosynthetic gene cluster (DoBISCUIT)

Organism: Streptomyces arenae; strain DSM 40737

Genes, in cluster order
- ncnR (Naphcy_00050, AF098966 1679-1071, -): putative LuxR family transcriptional regulator. 4.1 transcriptional regulator
- ncnE (Naphcy_00060, AF098966 2030-2962, +): cyclase/dehydratase. 2nd ring; 3.4 other modification
  PMID 10206788: Isolation and characterization of the naphthocyclinone gene cluster from Streptomyces arenae DSM 40737 and heterologous expression of the polyketide synthase genes. (Gene. , 1999) Curator's comment: S. coelicolorのactinorhodin PKS由来保存領域でのハイブリによって、putative naphthocyclinone gene clusterを含むcosmid cloneを分離。 NcnE: cyclase actIVとid55.2%あり。 ncnE + actKR, PKS, ARO → 3,8 DMAC and aloesaponarin II産生 act KR, PKS, ARO, CYCでも同じもの産生。 よってNcnE = act CYC(actIV gene) ActIVはC5-C14での2nd ring cyclizationを担う。 Related Reference ACC Q93IZ0 NITE Actino_00220 PmId PMID 11851466: Genetic Contributions to Understanding Polyketide Synthases. (Chem Rev. , 1997) Curator's comment: Blast 16th, id56%, 1e-81 Streptomyces coelicolor_SCO5091 Cyclase [DoBICUIT]cyclase/dehydratase_actIV(actIORF5) -- [Pubmed登録なし]Engineered Biosynthesis of Novel Polyketides: actVII and actIV Genes Encode Aromatase and Cyclase Enzymes, Respectively. J. Am. Chem. Soc., 1994, 116 (24), pp 10855-10859 act minimal PKS, KR(actIII ), actVII, actIV の様々な組み合わせのrecombinantsによって産生されたpolyketides構造を測定。 minimal PKS = SEK4 minimal PKS + act KR = mutactin minimal PKS + act KR + actVII = SEK34 minimal PKS + act KR + actVII + actIV = DMAC ActVII は1st carbocyclic ringの2つのdehydrationsを触媒することを担うaromataseとして機能する。 AcyIV は2つめのringを形成するための分子内aldol縮合を触媒するcyclase(aldolase)である。 ActVII homologsは、gra, fren, tcm, gris生合成clusterにある。 ActIV homologsは、gra, fren, gris生合成clusterにある。 -- [PMID:11851466](1997) 上記PMIDなし論文がRef採用されているレビュー。
- Naphcy_00070 (AF218066 3984-4553, +): putative oxidoreductase. 5.1 general function
  PMID 11816965: Heterologous expression of the naphthocyclinone hydroxylase gene from Streptomyces arenae for production of novel hybrid polyketides. (Antonie Van Leeuwenhoek. , 2001) Curator's comment: naphthocyclinone生合成minimal PKS genesの約9kbp下流にある3.5kb fragmentの解析報告。 このfragmentに含まれるncn-ORF3は不完全なORFで、gra-ORF29と推定peptide配列が似ている。 gra-ORF29産物はgranaticin産生における糖生合成に関与すると予測されているが、naphthocyclinoneはglycosylateされないのでncn-ORF3産物の機能は不明。 Family/Domain FD IPR011251 Curator's comment: [IPR011251] Luciferase-like domain (Domain) function: oxidoreductase activity, acting on paired donors, with incorporation or reduction of molecular oxygen
- Naphcy_00080 (AF218066 4698-5561, +): hypothetical protein. 5.4 hypothetical protein
  PMID 11816965: Heterologous expression of the naphthocyclinone hydroxylase gene from Streptomyces arenae for production of novel hybrid polyketides. (Antonie Van Leeuwenhoek. , 2001) Curator's comment: naphthocyclinone生合成minimal PKS genesの約9kbp下流にある3.5kb fragmentの解析報告。 このfragmentに含まれるncn-ORF2の推定peptide配列は、actVA-3、gra-ORF28、gra-ORF30の推定タンパクに似ている。 Related Reference ACC Q93IZ2 NITE Actino_00090 PmId PMID 1766437: Organisation and functions of the actVA region of the actinorhodin biosynthetic gene cluster of Streptomyces coelicolor. (Mol Gen Genet. , 1991) Curator's comment: Blast 5th, id42%, 2e-31 Streptomyces coelicolor_SCO5078 Putative uncharacterized protein actinorhodin biosynthetic gene clusterのactVA領域の配列解析。 actVA-ORF3とactVA-ORF5(たぶんactVA-ORF4も)は、act mutantsの相補実験からC-6 hydroxylationに関与するとされている。ただ、ここで使用しているactVA-ORF3のN末は欠損していて、実験的に微妙。 actVA-ORF1-5を含むpIJ2315をmedermycin産生株に導入するとhybrid化合物mederrhodin A(8-hydroxymedermycin)を産生するので、C-8 hydroxylationへの関与についても述べられている。
- ncnH (Naphcy_00090, AF218066 6885-5668, -): putative FMNH2-dependent monooxygenase. two-component system hydroxylate; 3.3 modification reduction
  PMID 11816965: Heterologous expression of the naphthocyclinone hydroxylase gene from Streptomyces arenae for production of novel hybrid polyketides. (Antonie Van Leeuwenhoek. , 2001) Curator's comment: naphthocyclinone生合成minimal PKS genesの約9kbp下流にある3.5kb fragmentの解析報告。 このfragmentに含まれるncnHの推定peptide配列は、hydroxylation反応を担うActVA-5 と Gra-ORF21 にとても似ている。 S. coelicolor CH999において、他cluster genesと共に発現して産物解析。 pETR512 (act KR, PKS, ARO, CYC, ncnH)の発現では、pRM5 (act KR, PKS, ARO, CYC) 発現で産生されるaloesaponarin II and 3,8 dehydroxy-methylanthraquinone-carboxylic acid (DMAC)に加えて、aloesaponarin II がhydroxylateされたP-512(1,4,7-trihydroxy-9-methylanthraquinone)を蓄積した。 data not shownではあるが、pETR537 (act KR, fren PKS, fren ARO, act CYC, ncnH)発現でhydroxylated SEK26と思われる新規追加ピークの検出、遺伝子置換によるncnH不活化でのnaphthocyclinone産生廃止も確認している。 Related Reference ACC Q53907 NITE Actino_00110 PmId PMID 18245777: Mechanism and regulation of the Two-component FMN-dependent monooxygenase ActVA-ActVB from Streptomyces coelicolor. (J Biol Chem. , 2008) PMID 19246012: Biosynthesis of actinorhodin and related antibiotics: discovery of alternative routes for quinone formation encoded in the act gene cluster. (Chem Biol. , 2009) PMID 22086671: Epoxyquinone formation catalyzed by a two-component flavin-dependent monooxygenase involved in biosynthesis of the antibiotic actinorhodin. (Chembiochem. , 2011) PMID 23601640: Biosynthetic conclusions from the functional dissection of oxygenases for biosynthesis of actinorhodin and related streptomyc
- ncnD (Naphcy_00040, AF098965 9752-8805, -): cyclase/dehydratase. 1st ring; 3.4 other modification
  PMID 10206788: Isolation and characterization of the naphthocyclinone gene cluster from Streptomyces arenae DSM 40737 and heterologous expression of the polyketide synthase genes. (Gene. , 1999) Curator's comment: S. coelicolorのactinorhodin PKS由来保存領域でのハイブリによって、putative naphthocyclinone gene clusterを含むcosmid cloneを分離。 NcnD: aromatase act PKS + act KR + ncnD →SEK34産生 act PKS + act KR + act ARO →SEK34産生 tcm PKS + act KR →RM20b,c産生 tcm PKS + act KR + ncnD →RM20b aromatized formであるP517産生 よって、NcnDはC-16骨格だけでなく、C-20 coresでも働き、 S.arenae aromataseはact aromataseより広い基質幅を持つ。
- ncnC (Naphcy_00030, AF098965 10009-9749, -): polyketide synthase acyl carrier protein subunit. type II PKS; 1.1 PKS
  domain order (lower case is inactive): ACP
  PMID 10206788: Isolation and characterization of the naphthocyclinone gene cluster from Streptomyces arenae DSM 40737 and heterologous expression of the polyketide synthase genes. (Gene. , 1999) Curator's comment: S. coelicolorのactinorhodin PKS由来保存領域でのハイブリによって、putative naphthocyclinone gene clusterを含むcosmid cloneを分離。 NcnC: PKS acyl carrier protein minimal PKS ACPとして異種性発現実験に使用している。minimal PKS geneとして異種性発現実験に使用している。act PKS genesと置換すると、dehydrated SEK4(compound B26)が検出されたこと以外は同じ結果となった。
- ncnB (Naphcy_00020, AF098965 11343-10054, -): polyketide synthase chain length factor subunit. type II PKS; 1.1 PKS
  domain order (lower case is inactive): CLF
  PMID 10206788: Isolation and characterization of the naphthocyclinone gene cluster from Streptomyces arenae DSM 40737 and heterologous expression of the polyketide synthase genes. (Gene. , 1999) Curator's comment: S. coelicolorのactinorhodin PKS由来保存領域でのハイブリによって、putative naphthocyclinone gene clusterを含むcosmid cloneを分離。 NcnB: PKS chain length factor minimal PKS geneとして異種性発現実験に使用している。minimal PKS geneとして異種性発現実験に使用している。act PKS genesと置換すると、dehydrated SEK4(compound B26)が検出されたこと以外は同じ結果となった。 ncnAのC末とncnBのN末をthiostrepton resistance gene(tsr)で置換した株は、naphthocyclinoneを産生しない。
- ncnA (Naphcy_00010, AF098965 12605-11340, -): polyketide synthase beta-ketoacyl synthase subunit. type II PKS; 1.1 PKS

PKS Type: TypeII
Starter Unit: malonyl-CoA
Chain Length: 8
Sugar Unit: none
Classification: Naphthoquinone, Isochromanequinone
Activity: Antibacterial
Composition: C33H30O15, Naphthocyclinone

References
Isolation and characterization of the naphthocyclinone gene cluster from Streptomyces arenae DSM 40737 and heterologous expression of the polyketide synthase genes. Brunker P, McKinney K, Sterner O, Minas W, Bailey JE. Gene. 227 (1999) 125-35, PMID 10206788
Heterologous expression of the naphthocyclinone hydroxylase gene from Streptomyces arenae for production of novel hybrid polyketides. Brunke P, Sterner O, Bailey JE, Minas W. Antonie Van Leeuwenhoek. 79 (2001) 235-45, PMID 11816965